Drug group: Penicillamine
KEGG drug group DG00763

[Class]
  Anti-inflammatory
  DG01985  Disease modifying anti-rheumatic drug (DMARD)
  Vitamin and mineral
  DG01692  Chelator

[Members]
  D00496  Penicillamine (JAN/USP/INN)  <JP/US>
  D08330  Penicillamine hydrochloride

[Comment]
  ATC code: M01CC01
